MNXR205743: reaction in the MetaNetX namespace

Reaction: S-adenosyl-L-homocysteine + 2 H(+) + methylarsonate = S-adenosyl-L-methionine + arsenous acid
Mass and charge balanced.
Compounds:
- S-adenosyl-L-homocysteine (MNXM1102167; chebi:57856), C14H20N6O5S, charge 0, SMILES NC1=NC=NC2=C1N=CN2[C@@H]1O[C@H](CSCC[C@H]([NH3+])C(=O)[O-])[C@@H](O)[C@H]1O
- H(+) (MNXM1; mnx:PROTON), H, charge 1, SMILES [H+]
- methylarsonate (MNXM2131; chebi:33409), CH4AsO3, charge -1, SMILES [H]O[As](=O)([O-])C([H])([H])[H]
- S-adenosyl-L-methionine (MNXM1363767; chebi:59789), C15H23N6O5S, charge 1, SMILES C[S+](CC[C@H]([NH3+])C(=O)[O-])C[C@H]1O[C@@H](N2C=NC3=C2N=CN=C3N)[C@H](O)[C@@H]1O
- arsenous acid (MNXM739275; chebi:49900), H3AsO3, charge 0, SMILES [H]O[As](O[H])O[H]

The same reaction in each source database:
- VMH HMR_9525: h + S-Adenosyl-L-methionine + Arsenite => S-Adenosyl-L-homocysteine + Methylarsonate
